Sdc2
Organism: Mus musculus
Protein name: Syndecan-2

Receptors in cell-cell communication lists:
- Adgra2 (Adhesion G protein-coupled receptor A2): listed by CellChatDB v2, ConnectomeDB2025, OmniPath ligrecextra; ADGRA signalling; cell-cell contact; inferred from the human pair; PMID 31462748, 30477585
- Ptprj (Receptor-type tyrosine-protein phosphatase eta): listed by Baccin 2020, ConnectomeDB2025, LIANA mouse consensus; inferred from the human pair; membrane ligand; curators' verdict: correct; PMID 21813734